Hierarchy: Enzymes (part 20 of 31)
KEGG BRITE hierarchy ko01000

[2. Transferases]
      K20882 hadA; (R)-2-hydroxy-4-methylpentanoate CoA-transferase [EC:2.8.3.24]
    2.8.3.25 bile acid CoA-transferase
      K15871 baiF; bile acid CoA-transferase [EC:2.8.3.25]
    2.8.3.26 succinyl-CoA:mesaconate CoA transferase
      K19280 mct; succinyl-CoA:mesaconate CoA transferase [EC:2.8.3.26]
    2.8.3.27 propanoyl-CoA:succinate CoA transferase
      K22214 scpC; propionyl-CoA:succinyl-CoA transferase [EC:2.8.3.27]
    2.8.3.28 phenylsuccinyl-CoA transferase
      K25761 iaaL; phenylsuccinyl-CoA transferase [EC:2.8.3.28]
  2.8.4 Transferring alkylthio groups
    2.8.4.1 coenzyme-B sulfoethylthiotransferase
      K00399 mcrA; methyl-coenzyme M reductase alpha subunit [EC:2.8.4.1]
      K00401 mcrB; methyl-coenzyme M reductase beta subunit [EC:2.8.4.1]
      K00402 mcrG; methyl-coenzyme M reductase gamma subunit [EC:2.8.4.1]
    2.8.4.2 arsenate-mycothiol transferase
      K18701 arsC; arsenate-mycothiol transferase [EC:2.8.4.2]
    2.8.4.3 tRNA-2-methylthio-N6-dimethylallyladenosine synthase
      K06168 CDK5RAP1, miaB; tRNA-2-methylthio-N6-dimethylallyladenosine synthase [EC:2.8.4.3]
    2.8.4.4 [ribosomal protein uS12] (aspartate89-C3)-methylthiotransferase
      K14441 rimO; ribosomal protein S12 methylthiotransferase [EC:2.8.4.4]
    2.8.4.5 tRNA (N6-L-threonylcarbamoyladenosine37-C2)-methylthiotransferase
      K15865 CDKAL1, mtaB; threonylcarbamoyladenosine tRNA methylthiotransferase [EC:2.8.4.5]
    2.8.4.6 S-methyl-1-thioxylulose 5-phosphate methylthiotransferase
      K01767 cupin; S-methyl-1-thioxylulose 5-phosphate methylthiotransferase [EC:2.8.4.6]
  2.8.5 Thiosulfotransferases
    2.8.5.1 S-sulfo-L-cysteine synthase (3-phospho-L-serine-dependent)
      K22847 cysK2; S-sulfo-L-cysteine synthase (3-phospho-L-serine-dependent) [EC:2.8.5.1]
    2.8.5.2 L-cysteine S-thiosulfotransferase
      K17222 soxA; L-cysteine S-thiosulfotransferase [EC:2.8.5.2]
      K17223 soxX; L-cysteine S-thiosulfotransferase [EC:2.8.5.2]
2.9 Transferring selenium-containing groups
  2.9.1 Selenotransferases
    2.9.1.1 L-seryl-tRNASec selenium transferase
      K01042 selA; L-seryl-tRNA(Ser) seleniumtransferase [EC:2.9.1.1]
    2.9.1.2 O-phospho-L-seryl-tRNASec:L-selenocysteinyl-tRNA synthase
      K03341 SEPSECS; O-phospho-L-seryl-tRNASec:L-selenocysteinyl-tRNA synthase [EC:2.9.1.2]
    2.9.1.3 tRNA 2-selenouridine synthase
      K06917 selU, mnmH; tRNA 2-selenouridine synthase [EC:2.9.1.3]
2.10 Transferring molybdenum- or tungsten-containing groups
  2.10.1 Molybdenumtransferases or tungstentransferases with sulfide groups as acceptors
    2.10.1.1 molybdopterin molybdotransferase
      K03750 moeA; molybdopterin molybdotransferase [EC:2.10.1.1]
      K15376 GPHN; gephyrin [EC:2.10.1.1 2.7.7.75]

[3. Hydrolases]
3.1 Acting on ester bonds
  3.1.1 Carboxylic-ester hydrolases
    3.1.1.1 carboxylesterase
      K01044 CES1; carboxylesterase 1 [EC:3.1.1.1]
      K03927 CES2; carboxylesterase 2 [EC:3.1.1.1 3.1.1.84 3.1.1.56]
      K03928 yvaK; carboxylesterase [EC:3.1.1.1]
      K15743 CES3_5; carboxylesterase 3/5 [EC:3.1.1.1]
      K24085 estD; esterase [EC:3.1.1.1]
      K28998 OVCA2, FSH; esterase [EC:3.1.1.1]
    3.1.1.2 arylesterase
      K01045 PON; arylesterase / paraoxonase [EC:3.1.1.2 3.1.8.1]
      K10804 tesA; acyl-CoA thioesterase I [EC:3.1.2.- 3.1.2.2 3.1.1.2 3.1.1.5]
    3.1.1.3 triacylglycerol lipase
      K01046 lip, TGL2; triacylglycerol lipase [EC:3.1.1.3]
      K12298 CEL; bile salt-stimulated lipase [EC:3.1.1.3 3.1.1.13]
      K13534 PNPLA3; patatin-like phospholipase domain-containing protein 3 [EC:3.1.1.3 2.3.1.-]
      K13616 AADAC; arylacetamide deacetylase [EC:3.1.1.3]
      K14073 PNLIP, PL; pancreatic triacylglycerol lipase [EC:3.1.1.3]
      K14074 PNLIPRP1, PLRP1; pancreatic lipase-related protein 1 [EC:3.1.1.3]
      K14075 PNLIPRP2, PLRP2; pancreatic lipase-related protein 2 [EC:3.1.1.3]
      K14076 PNLIPRP3, PLRP3; pancreatic lipase-related protein 3 [EC:3.1.1.3]
      K14452 LIPF; gastric triacylglycerol lipase [EC:3.1.1.3]
      K14674 TGL4; TAG lipase / steryl ester hydrolase / phospholipase A2 / LPA acyltransferase [EC:3.1.1.3 3.1.1.13 3.1.1.4 2.3.1.51]
      K14675 TGL3; TAG lipase / lysophosphatidylethanolamine acyltransferase [EC:3.1.1.3 2.3.1.-]
      K16816 PNPLA2, ATGL; patatin-like phospholipase domain-containing protein 2 [EC:3.1.1.3]
      K17900 ATG15, AUT5; lipase ATG15 [EC:3.1.1.3]
      K22283 LIPC; hepatic triacylglycerol lipase [EC:3.1.1.3]
      K22284 LIPG; endothelial lipase [EC:3.1.1.3]
    3.1.1.4 phospholipase A2
      K01047 PLA2G, SPLA2; secretory phospholipase A2 [EC:3.1.1.4]
      K01058 pldA; phospholipase A1/A2 [EC:3.1.1.32 3.1.1.4]
      K14621 PLB1, PLB; phospholipase B1, membrane-associated [EC:3.1.1.4 3.1.1.5]
      K14674 TGL4; TAG lipase / steryl ester hydrolase / phospholipase A2 / LPA acyltransferase [EC:3.1.1.3 3.1.1.13 3.1.1.4 2.3.1.51]
      K16342 PLA2G4, CPLA2; cytosolic phospholipase A2 [EC:3.1.1.4]
      K16343 PLA2G6, IPLA2; calcium-independent phospholipase A2 [EC:3.1.1.4]
      K16817 PLA2G16; HRAS-like suppressor 3 [EC:3.1.1.32 3.1.1.4]
      K26511 VP1; Bocaparvovirus minor capsid protein VP1 [EC:3.1.1.4]
    3.1.1.5 lysophospholipase
      K01048 pldB; lysophospholipase [EC:3.1.1.5]
      K06128 LYPLA1; lysophospholipase I [EC:3.1.1.5]
      K06129 LYPLA3; lysophospholipase III [EC:3.1.1.5]
      K06130 LYPLA2; lysophospholipase II [EC:3.1.1.5]
      K10804 tesA; acyl-CoA thioesterase I [EC:3.1.2.- 3.1.2.2 3.1.1.2 3.1.1.5]
      K13278 ASPG; 60kDa lysophospholipase [EC:3.1.1.5 3.1.1.47 3.5.1.1]
      K13333 PLB; lysophospholipase [EC:3.1.1.5]
      K13334 CLC, LGALS10; eosinophil lysophospholipase (galectin-10) [EC:3.1.1.5]
      K14621 PLB1, PLB; phospholipase B1, membrane-associated [EC:3.1.1.4 3.1.1.5]
      K14676 NTE, NRE; lysophospholipid hydrolase [EC:3.1.1.5]
    3.1.1.6 acetylesterase
    3.1.1.7 acetylcholinesterase
      K01049 ACHE; acetylcholinesterase [EC:3.1.1.7]
    3.1.1.8 cholinesterase
      K01050 BCHE; cholinesterase [EC:3.1.1.8]
    3.1.1.10 tropinesterase
    3.1.1.11 pectinesterase
      K01051 E3.1.1.11; pectinesterase [EC:3.1.1.11]
    3.1.1.13 sterol esterase
      K01052 LIPA; lysosomal acid lipase/cholesteryl ester hydrolase [EC:3.1.1.13]
      K12298 CEL; bile salt-stimulated lipase [EC:3.1.1.3 3.1.1.13]
      K14674 TGL4; TAG lipase / steryl ester hydrolase / phospholipase A2 / LPA acyltransferase [EC:3.1.1.3 3.1.1.13 3.1.1.4 2.3.1.51]
    3.1.1.14 chlorophyllase
      K08099 E3.1.1.14; chlorophyllase [EC:3.1.1.14]
    3.1.1.15 L-arabinonolactonase
      K13874 araB; L-arabinonolactonase [EC:3.1.1.15]
      K24443 xacC; D-xylono/L-arabinono-1,4-lactonase [EC:3.1.1.68 3.1.1.15]
    3.1.1.17 gluconolactonase
      K01053 gnl, RGN; gluconolactonase [EC:3.1.1.17]
    3.1.1.19 uronolactonase
    3.1.1.20 tannase
      K10759 E3.1.1.20; tannase [EC:3.1.1.20]
    3.1.1.22 hydroxybutyrate-dimer hydrolase
      K07518 E3.1.1.22; hydroxybutyrate-dimer hydrolase [EC:3.1.1.22]
    3.1.1.23 acylglycerol lipase
      K01054 MGLL; acylglycerol lipase [EC:3.1.1.23]
      K13700 ABHD6; abhydrolase domain-containing protein 6 [EC:3.1.1.23]
      K13704 ABHD12; abhydrolase domain-containing protein 12 [EC:3.1.1.23]
      K25824 ABHD16A; abhydrolase domain-containing protein 16A [EC:3.1.1.23 3.1.-.-]
      K28801 MGL2; acylglycerol lipase [EC:3.1.1.23]
    3.1.1.24 3-oxoadipate enol-lactonase
      K01055 pcaD; 3-oxoadipate enol-lactonase [EC:3.1.1.24]
      K14727 pcaL; 3-oxoadipate enol-lactonase / 4-carboxymuconolactone decarboxylase [EC:3.1.1.24 4.1.1.44]
    3.1.1.25 1,4-lactonase
    3.1.1.26 galactolipase
    3.1.1.27 4-pyridoxolactonase
      K18610 pdla; 4-pyridoxolactonase [EC:3.1.1.27]
    3.1.1.28 acylcarnitine hydrolase
    3.1.1.29 peptidyl-tRNA hydrolase
      K01056 PTH1, PTRH1, pth, spoVC; peptidyl-tRNA hydrolase, PTH1 family [EC:3.1.1.29]
      K04794 PTH2, PTRH2; peptidyl-tRNA hydrolase, PTH2 family [EC:3.1.1.29]
      K05969 PTRHD1; peptidyl-tRNA hydrolase PTRHD1 [EC:3.1.1.29]
      K15033 MRPL58, ICT1; peptidyl-tRNA hydrolase ICT1 (large subunit ribosomal protein L58) [EC:3.1.1.29]
    3.1.1.30 D-arabinonolactonase
    3.1.1.31 6-phosphogluconolactonase
      K01057 PGLS, pgl, devB; 6-phosphogluconolactonase [EC:3.1.1.31]
      K07404 pgl; 6-phosphogluconolactonase [EC:3.1.1.31]
      K13937 H6PD; hexose-6-phosphate dehydrogenase [EC:1.1.1.47 3.1.1.31]
    3.1.1.32 phospholipase A1
      K01058 pldA; phospholipase A1/A2 [EC:3.1.1.32 3.1.1.4]
      K06900 capV; cGAMP-activated phospholipase [EC:3.1.1.32 3.1.1.-]
      K16817 PLA2G16; HRAS-like suppressor 3 [EC:3.1.1.32 3.1.1.4]
      K16818 DAD1; phospholipase A1 [EC:3.1.1.32]
      K22389 LCAT3; phospholipase A1 [EC:3.1.1.32]
    3.1.1.33 6-acetylglucose deacetylase
    3.1.1.34 lipoprotein lipase
      K01059 LPL; lipoprotein lipase [EC:3.1.1.34]
    3.1.1.35 dihydrocoumarin hydrolase
    3.1.1.36 limonin-D-ring-lactonase
    3.1.1.37 steroid-lactonase
    3.1.1.38 triacetate-lactonase
    3.1.1.39 actinomycin lactonase
    3.1.1.40 orsellinate-depside hydrolase
    3.1.1.41 cephalosporin-C deacetylase
      K01060 cah; cephalosporin-C deacetylase [EC:3.1.1.41]
    3.1.1.42 chlorogenate hydrolase
      K28838 CHLE; chlorogenate hydrolase [EC:3.1.1.42]
    3.1.1.43 alpha-amino-acid esterase
    3.1.1.44 4-methyloxaloacetate esterase
    3.1.1.45 carboxymethylenebutenolidase
      K01061 clcD; carboxymethylenebutenolidase [EC:3.1.1.45]
    3.1.1.46 deoxylimonate A-ring-lactonase
    3.1.1.47 1-alkyl-2-acetylglycerophosphocholine esterase
      K01062 PLA2G7, PAFAH; platelet-activating factor acetylhydrolase [EC:3.1.1.47]
      K13278 ASPG; 60kDa lysophospholipase [EC:3.1.1.5 3.1.1.47 3.5.1.1]
      K16795 PAFAH1B2_3; platelet-activating factor acetylhydrolase IB subunit beta/gamma [EC:3.1.1.47]
    3.1.1.48 fusarinine-C ornithinesterase
    3.1.1.49 sinapine esterase
    3.1.1.50 wax-ester hydrolase
    3.1.1.51 phorbol-diester hydrolase
    3.1.1.52 phosphatidylinositol deacylase
    3.1.1.53 sialate O-acetylesterase
      K05970 SIAE; sialate O-acetylesterase [EC:3.1.1.53]
      K19253 HE, HEF; Influenza C virus hemagglutinin-esterase-fusion glycoprotein [EC:3.1.1.53]
      K24546 HE; Betacoronavirus hemagglutinin-esterase [EC:3.1.1.53]
      K26504 HE; Torovirus hemagglutinin-esterase [EC:3.1.1.53]
    3.1.1.54 acetoxybutynylbithiophene deacetylase
    3.1.1.55 acetylsalicylate deacetylase
    3.1.1.56 methylumbelliferyl-acetate deacetylase
      K03927 CES2; carboxylesterase 2 [EC:3.1.1.1 3.1.1.84 3.1.1.56]
    3.1.1.57 2-pyrone-4,6-dicarboxylate lactonase
      K10221 ligI; 2-pyrone-4,6-dicarboxylate lactonase [EC:3.1.1.57]
    3.1.1.58 N-acetylgalactosaminoglycan deacetylase
    3.1.1.59 juvenile-hormone esterase
      K01063 JHE; juvenile-hormone esterase [EC:3.1.1.59]
    3.1.1.60 bis(2-ethylhexyl)phthalate esterase
    3.1.1.61 protein-glutamate methylesterase
      K03412 cheB; two-component system, chemotaxis family, protein-glutamate methylesterase/glutaminase [EC:3.1.1.61 3.5.1.44]
      K13491 wspF; two-component system, chemotaxis family, response regulator WspF [EC:3.1.1.61]
      K13924 cheBR; two-component system, chemotaxis family, CheB/CheR fusion protein [EC:2.1.1.80 3.1.1.61]
    3.1.1.63 11-cis-retinyl-palmitate hydrolase
    3.1.1.64 retinoid isomerohydrolase
      K11158 RPE65; retinoid isomerohydrolase / lutein isomerase [EC:3.1.1.64 5.3.3.22]
    3.1.1.65 L-rhamnono-1,4-lactonase
      K18338 LRA2; L-rhamnono-1,4-lactonase [EC:3.1.1.65]
    3.1.1.66 5-(3,4-diacetoxybut-1-ynyl)-2,2'-bithiophene deacetylase
    3.1.1.67 fatty-acyl-ethyl-ester synthase
    3.1.1.68 xylono-1,4-lactonase
      K24443 xacC; D-xylono/L-arabinono-1,4-lactonase [EC:3.1.1.68 3.1.1.15]
    3.1.1.70 cetraxate benzylesterase
    3.1.1.71 acetylalkylglycerol acetylhydrolase
    3.1.1.72 acetylxylan esterase
      K05972 AXE1; acetylxylan esterase [EC:3.1.1.72]
    3.1.1.73 feruloyl esterase
      K09252 FAEB; feruloyl esterase [EC:3.1.1.73]
      K21016 FAEA; feruloyl esterase [EC:3.1.1.73]
    3.1.1.74 cutinase
      K08095 CUT1_2_3; cutinase [EC:3.1.1.74]
      K27357 tfH; cutinase [EC:3.1.1.74]
    3.1.1.75 poly(3-hydroxybutyrate) depolymerase
      K05973 phaZ; poly(3-hydroxybutyrate) depolymerase [EC:3.1.1.75]
    3.1.1.76 poly(3-hydroxyoctanoate) depolymerase
      K22249 phaZ; poly(3-hydroxyoctanoate) depolymerase [EC:3.1.1.76]
      K22250 phaZ; poly(3-hydroxyoctanoate) depolymerase [EC:3.1.1.76]
    3.1.1.77 acyloxyacyl hydrolase
      K01065 AOAH; acyloxyacyl hydrolase [EC:3.1.1.77]
    3.1.1.78 polyneuridine-aldehyde esterase
      K08233 PNAE; polyneuridine-aldehyde esterase [EC:3.1.1.78]
    3.1.1.79 hormone-sensitive lipase
      K07188 LIPE, HSL; hormone-sensitive lipase [EC:3.1.1.79]
    3.1.1.80 acetylajmaline esterase
      K21026 AAE; acetylajmaline esterase [EC:3.1.1.80]
    3.1.1.81 quorum-quenching N-acyl-homoserine lactonase
      K13075 ahlD, aiiA, attM, blcC; N-acyl homoserine lactone hydrolase [EC:3.1.1.81]
    3.1.1.82 pheophorbidase
      K13544 PPD, MES16; pheophorbidase [EC:3.1.1.82]
    3.1.1.83 monoterpene epsilon-lactone hydrolase
      K14731 mlhB, chnC; epsilon-lactone hydrolase [EC:3.1.1.83]
    3.1.1.84 cocaine esterase
      K03927 CES2; carboxylesterase 2 [EC:3.1.1.1 3.1.1.84 3.1.1.56]
      K21017 cocE; cocaine esterase [EC:3.1.1.84]
    3.1.1.85 pimelyl-[acyl-carrier protein] methyl ester esterase
      K02170 bioH; pimeloyl-[acyl-carrier protein] methyl ester esterase [EC:3.1.1.85]
      K09789 bioG; pimeloyl-[acyl-carrier protein] methyl ester esterase [EC:3.1.1.85]
      K19560 bioK; pimeloyl-[acyl-carrier protein] methyl ester esterase [EC:3.1.1.85]
      K19561 bioJ; pimeloyl-[acyl-carrier protein] methyl ester esterase [EC:3.1.1.85]
    3.1.1.86 rhamnogalacturonan acetylesterase
      K15530 RGAE; rhamnogalacturonan acetylesterase [EC:3.1.1.86]
    3.1.1.87 fumonisin B1 esterase
      K21018 fumD; fumonisin B1 esterase [EC:3.1.1.87]
    3.1.1.88 pyrethroid hydrolase
      K20992 pytH; pyrethroid hydrolase [EC:3.1.1.88]
      K20993 estP; pyrethroid hydrolase [EC:3.1.1.88]
    3.1.1.89 protein phosphatase methylesterase-1
      K13617 PPME1; protein phosphatase methylesterase 1 [EC:3.1.1.89]
    3.1.1.90 all-trans-retinyl ester 13-cis isomerohydrolase
      K20991 RPE65b; all-trans-retinyl ester 13-cis isomerohydrolase [EC:3.1.1.90]
    3.1.1.91 2-oxo-3-(5-oxofuran-2-ylidene)propanoate lactonase
      K20759 naaC; 2-oxo-3-(5-oxofuran-2-ylidene)propanoate lactonase [EC:3.1.1.91]
    3.1.1.92 4-sulfomuconolactone hydrolase
      K20990 E3.1.1.92; 4-sulfomuconolactone hydrolase [EC:3.1.1.92]
    3.1.1.93 mycophenolic acid acyl-glucuronide esterase
      K13702 ABHD10; abhydrolase domain-containing protein 10 [EC:3.1.1.93]
    3.1.1.94 versiconal hemiacetal acetate esterase
      K17648 ESTA; versiconal hemiacetal acetate esterase [EC:3.1.1.94]
    3.1.1.95 aclacinomycin methylesterase
      K15957 rdmC; aclacinomycin methylesterase [EC:3.1.1.95]
    3.1.1.96 D-aminoacyl-tRNA deacylase
      K07560 dtd, DTD; D-aminoacyl-tRNA deacylase [EC:3.1.1.96]
      K09716 dtdA, GEK1; D-aminoacyl-tRNA deacylase [EC:3.1.1.96]
      K29064 dtd3; D-aminoacyl-tRNA deacylase [EC:3.1.1.96]
    3.1.1.97 methylated diphthine methylhydrolase
      K17868 DPH7, RRT2; diphthine methyl ester acylhydrolase [EC:3.1.1.97]
    3.1.1.98 [Wnt protein] O-palmitoleoyl-L-serine hydrolase
      K19882 NOTUM; O-palmitoleoyl-L-serine hydrolase [EC:3.1.1.98]
    3.1.1.99 6-deoxy-6-sulfogluconolactonase
      K28632 E3.1.1.99; 6-deoxy-6-sulfogluconolactonase [EC:3.1.1.99]
    3.1.1.100 chlorophyllide a hydrolase
      K21058 bciC; chlorophyllide a hydrolase [EC:3.1.1.100]
    3.1.1.101 poly(ethylene terephthalate) hydrolase
      K21104 E3.1.1.101; poly(ethylene terephthalate) hydrolase [EC:3.1.1.101]
    3.1.1.102 mono(ethylene terephthalate) hydrolase
      K21105 E3.1.1.102; mono(ethylene terephthalate) hydrolase [EC:3.1.1.102]
    3.1.1.103 teichoic acid D-alanine hydrolase
      K22580 fmtA; teichoic acid D-alanine hydrolase [EC:3.1.1.103]
    3.1.1.104 5-phospho-D-xylono-1,4-lactonase
      K23149 E3.1.1.104; 5-phospho-D-xylono-1,4-lactonase [EC:3.1.1.104]
    3.1.1.105 3-O-acetylpapaveroxine carboxylesterase
      K22097 CXE1; 3-O-acetylpapaveroxine carboxylesterase [EC:3.1.1.105]
    3.1.1.106 O-acetyl-ADP-ribose deacetylase
      K23518 MACROD, ymdB; O-acetyl-ADP-ribose deacetylase [EC:3.1.1.106]
    3.1.1.107 apo-salmochelin esterase
      K23721 iroE; apo-salmochelin esterase [EC:3.1.1.107]
    3.1.1.108 iron(III)-enterobactin esterase
      K07214 fes; iron(III)-enterobactin esterase [EC:3.1.1.108]
      K23722 pfeE; iron(III)-enterobactin esterase [EC:3.1.1.108]
    3.1.1.109 iron(III)-salmochelin esterase
      K23723 iroD; iron(III)-salmochelin esterase [EC:3.1.1.109]
    3.1.1.110 xylono-1,5-lactonase
      K14274 xylC; xylono-1,5-lactonase [EC:3.1.1.110]
    3.1.1.111 phosphatidylserine sn-1 acylhydrolase
      K13618 PLA1A; phosphatidylserine sn-1 acylhydrolase [EC:3.1.1.111]
    3.1.1.112 isoamyl acetate esterase
      K23978 IAH1; isoamyl acetate esterase [EC:3.1.1.112]
    3.1.1.113 ethyl acetate hydrolase
    3.1.1.114 methyl acetate hydrolase
      K18372 acmB; methyl acetate hydrolase [EC:3.1.1.114]
    3.1.1.115 D-apionolactonase
      K23246 apnL; D-apionolactonase [EC:3.1.1.115]
    3.1.1.116 sn-1-specific diacylglycerol lipase
      K13806 DAGL; sn1-specific diacylglycerol lipase [EC:3.1.1.116]
    3.1.1.117 (4-O-methyl)-D-glucuronate---lignin esterase
      K25010 GE; (4-O-methyl)-D-glucuronate---lignin esterase [EC:3.1.1.117]
    3.1.1.118 phospholipid sn-1 acylhydrolase
      K13619 DDHD1; phospholipase DDHD1 [EC:3.1.1.118]
    3.1.1.120 L-fucono-1,5-lactonase
      K07046 E3.1.1.120; L-fucono-1,5-lactonase [EC:3.1.1.120]
    3.1.1.121 ergosteryl-3beta-O-L-aspartate hydrolase
      K24279 ERDH; ergosteryl-3beta-O-L-aspartate hydrolase [EC:3.1.1.121]
    3.1.1.122 carbendazim hydrolysing esterase
      K27193 mheI; carbendazim hydrolysing esterase [EC:3.1.1.122]
    3.1.1.123 dehydropreakuammicine esterase
      K27781 NS; dehydropreakuammicine esterase [EC:3.1.1.123]
    3.1.1.124 ellagitannin acyl hydrolase
      K28319 EAH; ellagitannin acyl hydrolase [EC:3.1.1.124]
    3.1.1.125 6-deoxy-6-sulfo-D-galactonolactonase
      K28721 sfcD; 6-deoxy-6-sulfo-D-galactonolactonase [EC:3.1.1.125]
    3.1.1.126 L-galactono-1,5-lactonase
      K23004 lgaB; L-galactono-1,5-lactonase [EC:3.1.1.126]
  3.1.2 Thioester hydrolases
    3.1.2.1 acetyl-CoA hydrolase
      K01067 E3.1.2.1, ACH1; acetyl-CoA hydrolase [EC:3.1.2.1]
    3.1.2.2 palmitoyl-CoA hydrolase
      K00659 BAAT; bile acid-CoA:amino acid N-acyltransferase [EC:2.3.1.65 3.1.2.27 3.1.2.2]
      K01068 ACOT1_2_4; acyl-coenzyme A thioesterase 1/2/4 [EC:3.1.2.2]
      K10804 tesA; acyl-CoA thioesterase I [EC:3.1.2.- 3.1.2.2 3.1.1.2 3.1.1.5]
      K16339 THEM4, CTMP; acyl-coenzyme A thioesterase THEM4 [EC:3.1.2.2]
      K17360 ACOT7; acyl-coenzyme A thioesterase 7 [EC:3.1.2.2]
      K22554 THEM5; acyl-coenzyme A thioesterase THEM5 [EC:3.1.2.2]
      K28199 MBLAC2; acyl-coenzyme A thioesterase MBLAC2 [EC:3.1.2.2]
    3.1.2.3 succinyl-CoA hydrolase
    3.1.2.4 3-hydroxyisobutyryl-CoA hydrolase
      K05605 HIBCH; 3-hydroxyisobutyryl-CoA hydrolase [EC:3.1.2.4]
    3.1.2.5 hydroxymethylglutaryl-CoA hydrolase
    3.1.2.6 hydroxyacylglutathione hydrolase
      K01069 gloB, gloC, HAGH; hydroxyacylglutathione hydrolase [EC:3.1.2.6]
    3.1.2.7 glutathione thiolesterase
    3.1.2.10 formyl-CoA hydrolase
    3.1.2.11 acetoacetyl-CoA hydrolase
    3.1.2.12 S-formylglutathione hydrolase
      K01070 frmB, ESD, fghA; S-formylglutathione hydrolase [EC:3.1.2.12]
    3.1.2.13 S-succinylglutathione hydrolase
    3.1.2.14 oleoyl-[acyl-carrier-protein] hydrolase
      K10781 FATB; fatty acyl-ACP thioesterase B [EC:3.1.2.14 3.1.2.21]
      K10782 FATA; fatty acyl-ACP thioesterase A [EC:3.1.2.14]
    3.1.2.16 citrate-lyase deacetylase
    3.1.2.17 (S)-methylmalonyl-CoA hydrolase
    3.1.2.18 ADP-dependent short-chain-acyl-CoA hydrolase
    3.1.2.19 ADP-dependent medium-chain-acyl-CoA hydrolase
    3.1.2.20 acyl-CoA hydrolase
      K10805 tesB; acyl-CoA thioesterase II [EC:3.1.2.20]
    3.1.2.21 dodecanoyl-[acyl-carrier-protein] hydrolase
      K01071 MCH; medium-chain acyl-[acyl-carrier-protein] hydrolase [EC:3.1.2.21]
      K10781 FATB; fatty acyl-ACP thioesterase B [EC:3.1.2.14 3.1.2.21]
    3.1.2.22 palmitoyl[protein] hydrolase
      K01074 PPT; palmitoyl-protein thioesterase [EC:3.1.2.22]
      K01076 ABHD17; abhydrolase domain-containing protein 17 [EC:3.1.2.22]
      K28840 LYPLAL1; palmitoyl[protein] hydrolase [EC:3.1.2.22]
    3.1.2.23 4-hydroxybenzoyl-CoA thioesterase
      K01075 E3.1.2.23; 4-hydroxybenzoyl-CoA thioesterase [EC:3.1.2.23]
    3.1.2.25 phenylacetyl-CoA hydrolase
      K18361 padB; phenylacetyl-CoA:acceptor oxidoreductase [EC:1.17.5.1 3.1.2.25]
    3.1.2.27 choloyl-CoA hydrolase
      K00659 BAAT; bile acid-CoA:amino acid N-acyltransferase [EC:2.3.1.65 3.1.2.27 3.1.2.2]
      K11992 ACOT8, PTE; acyl-CoA thioesterase 8 [EC:3.1.2.27]
    3.1.2.28 1,4-dihydroxy-2-naphthoyl-CoA hydrolase
      K12073 E3.1.2.28; 1,4-dihydroxy-2-naphthoyl-CoA hydrolase [EC:3.1.2.28]
      K19222 menI, DHNAT; 1,4-dihydroxy-2-naphthoyl-CoA hydrolase [EC:3.1.2.28]
    3.1.2.29 fluoroacetyl-CoA thioesterase
      K18700 flK; fluoroacetyl-CoA thioesterase [EC:3.1.2.29]
    3.1.2.30 (3S)-malyl-CoA thioesterase
      K14451 mcl2; (3S)-malyl-CoA thioesterase [EC:3.1.2.30]
      K19282 aceB; bifunctional (S)-malyl-CoA lyase/thioesterase [EC:4.1.3.24 3.1.2.30]
    3.1.2.31 dihydromonacolin L-[lovastatin nonaketide synthase] thioesterase
      K20985 LOVG; dihydromonacolin L-[lovastatin nonaketide synthase] thioesterase [EC:3.1.2.31]
    3.1.2.32 2-aminobenzoylacetyl-CoA thioesterase
      K20257 pqsE; 2-aminobenzoylacetyl-CoA thioesterase [EC:3.1.2.32]
    3.1.2.33 betainyl-CoA thioesterase
      K27492 cdhB; betainyl-CoA thioesterase [EC:3.1.2.33]
      K27497 K27497; carnitine 3-dehydrogenase / betainyl-CoA thioesterase [EC:1.1.1.108 3.1.2.33]
    3.1.2.34 atrochrysone-2-carbonyl-[acyl-carrier protein] thioesterase
      K28740 CoPKS, CrPKS; 6-hydroxymusizin-2-carbonyl-ACP/atrochrysone-2-carbonyl-ACP synthase/thioesterase [EC:2.3.1.335 2.3.1.336 3.1.2.35 3.1.2.34]
      K28742 TPCB, ACTE; atrochrysone-2-carbonyl-[acyl-carrier protein] thioesterase [EC:3.1.2.34]
    3.1.2.35 6-hydroxymusizin-2-carbonyl-[acyl-carrier protein] thioesterase
      K28740 CoPKS, CrPKS; 6-hydroxymusizin-2-carbonyl-ACP/atrochrysone-2-carbonyl-ACP synthase/thioesterase [EC:2.3.1.335 2.3.1.336 3.1.2.35 3.1.2.34]
      K28743 SPOB; 6-hydroxymusizin-2-carbonyl-[acyl-carrier protein] thioesterase [EC:3.1.2.35]
  3.1.3 Phosphoric-monoester hydrolases
    3.1.3.1 alkaline phosphatase
      K01077 ALP, phoA, phoB; alkaline phosphatase [EC:3.1.3.1]
      K01113 phoD; alkaline phosphatase D [EC:3.1.3.1]
    3.1.3.2 acid phosphatase
      K01078 PHO; acid phosphatase [EC:3.1.3.2]
      K01093 appA; 4-phytase / acid phosphatase [EC:3.1.3.26 3.1.3.2]
      K03788 aphA; acid phosphatase (class B) [EC:3.1.3.2]
      K09474 phoN; acid phosphatase (class A) [EC:3.1.3.2]
      K14379 ACP5; tartrate-resistant acid phosphatase type 5 [EC:3.1.3.2]
      K14394 ACP1; low molecular weight phosphotyrosine protein phosphatase [EC:3.1.3.2 3.1.3.48]
      K14395 ACP6; lysophosphatidic acid phosphatase type 6 [EC:3.1.3.2]
      K14410 ACP2; lysosomal acid phosphatase [EC:3.1.3.2]
      K19283 ACPP; prostatic acid phosphatase [EC:3.1.3.2 3.1.3.5]
      K19284 ACPT; testicular acid phosphatase [EC:3.1.3.2]
      K23458 PHO5_11_12; repressible acid phosphatase [EC:3.1.3.2]
    3.1.3.3 phosphoserine phosphatase
      K01079 serB, PSPH; phosphoserine phosphatase [EC:3.1.3.3]
      K02203 thrH; phosphoserine / homoserine phosphotransferase [EC:3.1.3.3 2.7.1.39]
      K05518 rsbX; phosphoserine phosphatase RsbX [EC:3.1.3.3]
      K07315 rsbU_P; phosphoserine phosphatase RsbU/P [EC:3.1.3.3]
      K15781 serB-plsC; putative phosphoserine phosphatase / 1-acylglycerol-3-phosphate O-acyltransferase [EC:3.1.3.3 2.3.1.51]
      K22305 psp; phosphoserine phosphatase [EC:3.1.3.3]
      K25528 ysaA; phosphoserine phosphatase [EC:3.1.3.3]
    3.1.3.4 phosphatidate phosphatase
      K01080 PLPP1_2_3; phospholipid phosphatase [EC:3.1.3.4 3.1.3.113 3.1.3.114 3.1.3.115]
      K01096 pgpB; phosphatidylglycerophosphatase B [EC:3.1.3.27 3.6.1.75 3.1.3.4 3.6.1.27]
      K15728 LPIN; phosphatidate phosphatase LPIN [EC:3.1.3.4]
      K18693 DPP1, DPPL, PLPP4_5; diacylglycerol diphosphate phosphatase / phosphatidate phosphatase [EC:3.6.1.75 3.1.3.4]
    3.1.3.5 5'-nucleotidase
      K01081 E3.1.3.5; 5'-nucleotidase [EC:3.1.3.5]
      K02566 nagD; 5'-nucleotidase [EC:3.1.3.5]
      K03787 surE; 5'/3'-nucleotidase [EC:3.1.3.5 3.1.3.6]
      K08693 yfkN; 2',3'-cyclic-nucleotide 2'-phosphodiesterase / 3'-nucleotidase / 5'-nucleotidase [EC:3.1.4.16 3.1.3.6 3.1.3.5]
      K11751 ushA; 5'-nucleotidase / UDP-sugar diphosphatase [EC:3.1.3.5 3.6.1.45]
      K19283 ACPP; prostatic acid phosphatase [EC:3.1.3.2 3.1.3.5]
      K19970 NT5E, CD73; 5'-nucleotidase [EC:3.1.3.5]
    3.1.3.6 3'-nucleotidase
      K01119 cpdB; 2',3'-cyclic-nucleotide 2'-phosphodiesterase / 3'-nucleotidase [EC:3.1.4.16 3.1.3.6]
      K03787 surE; 5'/3'-nucleotidase [EC:3.1.3.5 3.1.3.6]
      K08693 yfkN; 2',3'-cyclic-nucleotide 2'-phosphodiesterase / 3'-nucleotidase / 5'-nucleotidase [EC:3.1.4.16 3.1.3.6 3.1.3.5]
    3.1.3.7 3'(2'),5'-bisphosphate nucleotidase
      K01082 cysQ, MET22, BPNT1; 3'(2'), 5'-bisphosphate nucleotidase [EC:3.1.3.7]
      K06881 nrnA; bifunctional oligoribonuclease and PAP phosphatase NrnA [EC:3.1.3.7 3.1.13.3]
      K15422 SAL; 3'(2'), 5'-bisphosphate nucleotidase / inositol polyphosphate 1-phosphatase [EC:3.1.3.7 3.1.3.57]
      K15759 IMPAD1, IMPA3; Golgi-resident PAP phosphatase [EC:3.1.3.7]
    3.1.3.8 3-phytase
      K01083 E3.1.3.8; 3-phytase [EC:3.1.3.8]
    3.1.3.9 glucose-6-phosphatase
      K01084 G6PC; glucose-6-phosphatase [EC:3.1.3.9]
    3.1.3.10 glucose-1-phosphatase
      K01085 agp; glucose-1-phosphatase [EC:3.1.3.10]
      K20866 yihX; glucose-1-phosphatase [EC:3.1.3.10]
    3.1.3.11 fructose-bisphosphatase
      K01086 fbp-SEBP; fructose-1,6-bisphosphatase I / sedoheptulose-1,7-bisphosphatase [EC:3.1.3.11 3.1.3.37]
      K01622 fbp; fructose 1,6-bisphosphate aldolase/phosphatase [EC:4.1.2.13 3.1.3.11]
      K02446 glpX; fructose-1,6-bisphosphatase II [EC:3.1.3.11]
      K03841 FBP, fbp; fructose-1,6-bisphosphatase I [EC:3.1.3.11]
      K04041 fbp3; fructose-1,6-bisphosphatase III [EC:3.1.3.11]
      K11532 glpX-SEBP; fructose-1,6-bisphosphatase II / sedoheptulose-1,7-bisphosphatase [EC:3.1.3.11 3.1.3.37]
      K28849 gpm2; fructose-bisphosphatase [EC:3.1.3.11]
    3.1.3.12 trehalose-phosphatase
      K01087 otsB; trehalose 6-phosphate phosphatase [EC:3.1.3.12]
      K16055 TPS; trehalose 6-phosphate synthase/phosphatase [EC:2.4.1.15 3.1.3.12]
    3.1.3.14 methylphosphothioglycerate phosphatase
    3.1.3.15 histidinol-phosphatase
      K01089 hisB; imidazoleglycerol-phosphate dehydratase / histidinol-phosphatase [EC:4.2.1.19 3.1.3.15]
      K04486 hisK, hisJ; histidinol-phosphatase (PHP family) [EC:3.1.3.15]
      K05602 hisN; histidinol-phosphatase [EC:3.1.3.15]
      K18649 IMPL2; inositol-phosphate phosphatase / L-galactose 1-phosphate phosphatase / histidinol-phosphatase [EC:3.1.3.25 3.1.3.93 3.1.3.15]
      K28842 E3.1.3.15; histidinol-phosphatase [EC:3.1.3.15]
    3.1.3.16 protein-serine/threonine phosphatase
      K01090 E3.1.3.16; protein phosphatase [EC:3.1.3.16]
      K01110 PTEN; phosphatidylinositol-3,4,5-trisphosphate 3-phosphatase and dual-specificity protein phosphatase PTEN [EC:3.1.3.16 3.1.3.48 3.1.3.67]
      K04348 PPP3C, CNA; serine/threonine-protein phosphatase 2B catalytic subunit [EC:3.1.3.16]
      K04382 PPP2C; serine/threonine-protein phosphatase 2A catalytic subunit [EC:3.1.3.16]
      K04457 PPM1A, PP2CA; protein phosphatase 1A [EC:3.1.3.16]
      K04459 DUSP2S, MKP; dual specificity protein phosphatase [EC:3.1.3.16 3.1.3.48]
      K04460 PPP5C; serine/threonine-protein phosphatase 5 [EC:3.1.3.16]
      K04461 PPM1B, PP2CB; protein phosphatase 1B [EC:3.1.3.16]
      K05766 SSH; protein phosphatase slingshot [EC:3.1.3.16 3.1.3.48]
      K06269 PPP1C; serine/threonine-protein phosphatase PP1 catalytic subunit [EC:3.1.3.16]
      K06382 spoIIE; stage II sporulation protein E [EC:3.1.3.16]
      K06639 CDC14; cell division cycle 14 [EC:3.1.3.16 3.1.3.48]
      K07313 pphA; serine/threonine protein phosphatase 1 [EC:3.1.3.16]
      K07314 pphB; serine/threonine protein phosphatase 2 [EC:3.1.3.16]
      K10147 PPM1D, WIP1; protein phosphatase 1D [EC:3.1.3.16]
      K11915 stp1, pppA; serine/threonine protein phosphatase Stp1 [EC:3.1.3.16]
      K13807 PPEF, PPP7C; serine/threonine-protein phosphatase with EF-hands [EC:3.1.3.16]
      K14165 K14165; atypical dual specificity phosphatase [EC:3.1.3.16 3.1.3.48]
      K14167 CDKN3, KAP; cyclin-dependent kinase inhibitor 3 [EC:3.1.3.16 3.1.3.48]
      K14497 PP2C; protein phosphatase 2C [EC:3.1.3.16]
      K14501 BSU1; serine/threonine-protein phosphatase BSU1 [EC:3.1.3.16]
      K14803 PTC2_3; protein phosphatase PTC2/3 [EC:3.1.3.16]
      K14819 DUSP12, YVH1; dual specificity phosphatase 12 [EC:3.1.3.16 3.1.3.48]
      K15423 PPP4C; serine/threonine-protein phosphatase 4 catalytic subunit [EC:3.1.3.16]
      K15427 SIT4, PPH1; serine/threonine-protein phosphatase PP1-1 [EC:3.1.3.16]
      K15498 PPP6C; serine/threonine-protein phosphatase 6 catalytic subunit [EC:3.1.3.16]
      K15544 SSU72; RNA polymerase II subunit A C-terminal domain phosphatase SSU72 [EC:3.1.3.16]
      K15637 PGAM5; serine/threonine-protein phosphatase PGAM5 [EC:3.1.3.16]
      K15731 CTDSP; carboxy-terminal domain RNA polymerase II polypeptide A small phosphatase [EC:3.1.3.16]
      K15732 CTDP1, FCP1; RNA polymerase II subunit A C-terminal domain phosphatase [EC:3.1.3.16]
      K16340 PHLPP; PH domain and leucine-rich repeat-containing protein phosphatase [EC:3.1.3.16]
      K17499 PPM1G, PP2CG; protein phosphatase 1G [EC:3.1.3.16]
      K17500 ILKAP; integrin-linked kinase-associated serine/threonine phosphatase 2C [EC:3.1.3.16]
      K17501 PPM1E, POPX1; protein phosphatase 1E [EC:3.1.3.16]
      K17502 PPM1F, POPX2; protein phosphatase 1F [EC:3.1.3.16]
      K17503 PPM1H, ARHCL1; protein phosphatase 1H [EC:3.1.3.16]
      K17504 PPM1J, PP2CZ; protein phosphatase 1J [EC:3.1.3.16]
      K17505 PPM1K, PP2CM; protein phosphatase 1K [EC:3.1.3.16]
      K17506 PPM1L, PP2CE; protein phosphatase 1L [EC:3.1.3.16]
      K17507 PPM1M, PP2CE; protein phosphatase 1M [EC:3.1.3.16]
      K17508 PTC7, PPTC7; protein phosphatase PTC7 [EC:3.1.3.16]
      K17614 DUSP3, VHR; dual specificity protein phosphatase 3 [EC:3.1.3.16 3.1.3.48]
      K17615 PPG1; serine/threonine-protein phosphatase PPG1 [EC:3.1.3.16]
      K17617 CTDNEP1, DULLARD, NEM1; CTD nuclear envelope phosphatase 1 [EC:3.1.3.16]
      K17618 UBLCP1; ubiquitin-like domain-containing CTD phosphatase 1 [EC:3.1.3.16]
      K18498 DUSP9, MKP4; dual specificity protein phosphatase 9 [EC:3.1.3.16 3.1.3.48]
      K18998 CPL1_2; RNA polymerase II C-terminal domain phosphatase-like 1/2 [EC:3.1.3.16]
      K18999 CPL3_4; RNA polymerase II C-terminal domain phosphatase-like 3/4 [EC:3.1.3.16]
      K19704 PTC1; protein phosphatase PTC1 [EC:3.1.3.16]
      K19705 PTC4; protein phosphatase PTC4 [EC:3.1.3.16]
      K19708 PTC6, AUP1; protein phosphatase PTC6 [EC:3.1.3.16 3.1.3.43]
      K19790 PPM1N; protein phosphatase 1N [EC:3.1.3.16]
      K20074 prpC, phpP; PPM family protein phosphatase [EC:3.1.3.16]
      K20216 DUSP10; dual specificity protein phosphatase 10 [EC:3.1.3.16 3.1.3.48]
      K20551 MKP2; dual specificity protein phosphatase 1B [EC:3.1.3.16 3.1.3.48]
      K20827 RPAP2; RNA polymerase II-associated protein 2 [EC:3.1.3.16]
      K21278 DUSP1; dual specificity protein phosphatase 1 [EC:3.1.3.16 3.1.3.48]
      K21814 CPPED1; serine/threonine-protein phosphatase CPPED1 [EC:3.1.3.16]
      K21946 DUSP6; dual specificity protein phosphatase 6 [EC:3.1.3.16 3.1.3.48]
      K23534 PP2CHN; protein phosphatase [EC:3.1.3.16]
      K28965 PP2C; plant PP2C phosphatase [EC:3.1.3.16]
    3.1.3.17 [phosphorylase] phosphatase
    3.1.3.18 phosphoglycolate phosphatase
      K01091 gph; phosphoglycolate phosphatase [EC:3.1.3.18]
      K19269 PGP, PGLP; phosphoglycolate phosphatase [EC:3.1.3.18 3.1.3.48]
      K22223 pgp; phosphoglycolate phosphatase [EC:3.1.3.18]
      K28203 K28203; phosphoglycolate phosphatase [EC:3.1.3.18]
    3.1.3.19 glycerol-2-phosphatase
    3.1.3.20 phosphoglycerate phosphatase
    3.1.3.21 glycerol-1-phosphatase
      K06116 GPP; glycerol-1-phosphatase [EC:3.1.3.21]
      K06117 E3.1.3.21; glycerol-1-phosphatase [EC:3.1.3.21]
      K24189 GPP; (DL)-glycerol-3-phosphatase [EC:3.1.3.21]
    3.1.3.22 mannitol-1-phosphatase
      K19270 hxpA; mannitol-1-/sugar-/sorbitol-6-phosphatase [EC:3.1.3.22 3.1.3.23 3.1.3.50]
      K24204 hxpB; mannitol-1-/sugar-/sorbitol-6-/2-deoxyglucose-6-phosphatase [EC:3.1.3.22 3.1.3.23 3.1.3.50 3.1.3.68]
    3.1.3.23 sugar-phosphatase
      K02101 araL; sugar-phosphatase [EC:3.1.3.23]
      K07757 ybiV; sugar-phosphatase [EC:3.1.3.23]
      K19270 hxpA; mannitol-1-/sugar-/sorbitol-6-phosphatase [EC:3.1.3.22 3.1.3.23 3.1.3.50]
      K24204 hxpB; mannitol-1-/sugar-/sorbitol-6-/2-deoxyglucose-6-phosphatase [EC:3.1.3.22 3.1.3.23 3.1.3.50 3.1.3.68]
      K28854 yigL; sugar-phosphatase / pyridoxal phosphatase [EC:3.1.3.23 3.1.3.74]
    3.1.3.24 sucrose-phosphate phosphatase
      K07024 SPP; sucrose-6-phosphatase [EC:3.1.3.24]
    3.1.3.25 inositol-phosphate phosphatase
      K01092 E3.1.3.25, IMPA, suhB; myo-inositol-1(or 4)-monophosphatase [EC:3.1.3.25]
      K10047 VTC4; inositol-phosphate phosphatase / L-galactose 1-phosphate phosphatase [EC:3.1.3.25 3.1.3.93]
      K18649 IMPL2; inositol-phosphate phosphatase / L-galactose 1-phosphate phosphatase / histidinol-phosphatase [EC:3.1.3.25 3.1.3.93 3.1.3.15]
    3.1.3.26 4-phytase
      K01093 appA; 4-phytase / acid phosphatase [EC:3.1.3.26 3.1.3.2]
    3.1.3.27 phosphatidylglycerophosphatase
      K01094 GEP4, pgpP; phosphatidylglycerophosphatase [EC:3.1.3.27]
      K01095 pgpA; phosphatidylglycerophosphatase A [EC:3.1.3.27]
      K01096 pgpB; phosphatidylglycerophosphatase B [EC:3.1.3.27 3.6.1.75 3.1.3.4 3.6.1.27]
      K18697 pgpC; phosphatidylglycerophosphatase C [EC:3.1.3.27]
    3.1.3.28 ADP-phosphoglycerate phosphatase
    3.1.3.29 N-acylneuraminate-9-phosphatase
      K01097 NANP; N-acylneuraminate-9-phosphatase [EC:3.1.3.29]
    3.1.3.32 polynucleotide 3'-phosphatase
      K08073 PNKP; bifunctional polynucleotide phosphatase/kinase [EC:3.1.3.32 2.7.1.78]
      K08075 E3.1.3.32; polynucleotide 3'-phosphatase [EC:3.1.3.32]
      K26449 PNK/PNL; Alphabaculovirus putative polynucleotide kinase / polynucleotide phosphatase / RNA ligase [EC:2.7.1.78 3.1.3.32 6.5.1.3]
    3.1.3.33 polynucleotide 5'-phosphatase
      K25991 D1R; Poxviridae mRNA-capping enzyme catalytic subunit [EC:3.1.3.33 2.7.7.50 2.1.1.56]
      K26429 NP868R; Asfivirus mRNA-capping enzyme [EC:3.1.3.33 2.7.7.50 2.1.1.56]
    3.1.3.34 deoxynucleotide 3'-phosphatase
      K26036 pseT; Straboviridae polynucleotide kinase [EC:2.7.1.78 3.1.3.34]
    3.1.3.35 thymidylate 5'-phosphatase
    3.1.3.36 phosphoinositide 5-phosphatase
      K01099 INPP5B_F; inositol polyphosphate 5-phosphatase INPP5B/F [EC:3.1.3.36]
      K20278 INPP5E; inositol polyphosphate 5-phosphatase INPP5E [EC:3.1.3.36]
      K20279 SYNJ; synaptojanin [EC:3.1.3.36]
    3.1.3.37 sedoheptulose-bisphosphatase
      K01086 fbp-SEBP; fructose-1,6-bisphosphatase I / sedoheptulose-1,7-bisphosphatase [EC:3.1.3.11 3.1.3.37]
      K01100 E3.1.3.37; sedoheptulose-bisphosphatase [EC:3.1.3.37]
      K11532 glpX-SEBP; fructose-1,6-bisphosphatase II / sedoheptulose-1,7-bisphosphatase [EC:3.1.3.11 3.1.3.37]
      K22315 SHB17; sedoheptulose-bisphosphatase [EC:3.1.3.37]
    3.1.3.38 3-phosphoglycerate phosphatase
    3.1.3.39 streptomycin-6-phosphatase
      K04342 strK; streptomycin-6-phosphatase [EC:3.1.3.39]
    3.1.3.40 guanidinodeoxy-scyllo-inositol-4-phosphatase
    3.1.3.41 4-nitrophenylphosphatase
      K01101 E3.1.3.41; 4-nitrophenyl phosphatase [EC:3.1.3.41]
    3.1.3.42 [glycogen-synthase-D] phosphatase
    3.1.3.43 [pyruvate dehydrogenase (acetyl-transferring)]-phosphatase
      K01102 PDP; pyruvate dehydrogenase phosphatase [EC:3.1.3.43]
      K19708 PTC6, AUP1; protein phosphatase PTC6 [EC:3.1.3.16 3.1.3.43]
    3.1.3.44 [acetyl-CoA carboxylase]-phosphatase
